MARCHF7 (membrane-associated ring finger (C3HC4) 7)
Signalling relations curated in SPIKE. Organism: Homo sapiens.

- Upstream: USP7 activates (+) MARCHF7 by deubiqitination [Nathan 2008, PMID 18410486]
- Upstream: USP9X activates (+) MARCHF7 by deubiqitination [Nathan 2008, PMID 18410486]
- Interacts with: ZMYND10 (Y2H) [PMID 19549727]; USP7 (IP) [PMID 16713569]